MNXR188696: Phosphopantothenate-cysteine ligase

Reaction: CMP + diphosphate + H(+) + N-[(R)-4-phosphopantothenoyl]-L-cysteine = CTP + (R)-4'-phosphopantothenate + L-cysteine
Mass and charge balanced.
Compounds:
- CMP (MNXM1103302; chebi:60377), C9H12N3O8P, charge -2, SMILES NC1=NC(=O)N([C@@H]2O[C@H](COP(=O)([O-])[O-])[C@@H](O)[C@H]2O)C=C1
- diphosphate (MNXM11; chebi:33019), HO7P2, charge -3, SMILES [H]OP(=O)([O-])OP(=O)([O-])[O-]
- H(+) (MNXM1; mnx:PROTON), H, charge 1, SMILES [H+]
- N-[(R)-4-phosphopantothenoyl]-L-cysteine (MNXM730898; chebi:59458), C12H20N2O9PS, charge -3, SMILES CC(C)(COP(=O)([O-])[O-])[C@@H](O)C(=O)NCCC(=O)N[C@@H](CS)C(=O)[O-]
- CTP (MNXM1103718; chebi:37563), C9H12N3O14P3, charge -4, SMILES NC1=NC(=O)N([C@@H]2O[C@H](COP(=O)([O-])OP(=O)([O-])OP(=O)([O-])[O-])[C@@H](O)[C@H]2O)C=C1
- (R)-4'-phosphopantothenate (MNXM735771; chebi:10986), C9H15NO8P, charge -3, SMILES CC(C)(COP(=O)([O-])[O-])[C@@H](O)C(=O)NCCC(=O)[O-]
- L-cysteine (MNXM738068; chebi:35235), C3H7NO2S, charge 0, SMILES [NH3+][C@@H](CS)C(=O)[O-]
EC numbers: 6.3.2.5 (phosphopantothenate--cysteine ligase (CTP))

The same reaction in each source database:
- BiGG PPNCL2 (Phosphopantothenate-cysteine ligase): N-((R)-4-Phosphopantothenoyl)-L-cysteine + CMP C9H12N3O8P + H+ + Diphosphate = D-4'-Phosphopantothenate + CTP C9H12N3O14P3 + L-Cysteine
- BiGG PPNCL2_1 (Phosphopantothenate-cysteine ligase): N-((R)-4-Phosphopantothenoyl)-L-cysteine + CMP C9H12N3O8P + Diphosphate = D-4'-Phosphopantothenate + CTP C9H12N3O14P3 + L-Cysteine
- BiGG PPNCL_m (4'-Phosphopantothenate:L-cysteine ligase (CTP)): CMP C9H12N3O8P + H+ + Diphosphate + N-((R)-4-Phosphopantothenoyl)-L-cysteine = CTP C9H12N3O14P3 + D-4'-Phosphopantothenate + L-Cysteine
- KEGG R04231 ((R)-4'-phosphopantothenate:L-cysteine ligase): CTP + D-4'-Phosphopantothenate + L-Cysteine <=> CMP + Diphosphate + (R)-4'-Phosphopantothenoyl-L-cysteine
- MetaCyc P-PANTOCYSLIG-RXN: (R)-4'-phosphopantothenate + L-cysteine + CTP => (R)-4'-phosphopantothenoyl-L-cysteine + diphosphate + CMP + H+
- Rhea 19397: (R)-4'-phosphopantothenate + L-cysteine + CTP = N-[(R)-4-phosphopantothenoyl]-L-cysteine + CMP + diphosphate + H(+)
- SABIO-RK 3942: L-Cysteine + CTP + D-4'-Phosphopantothenate = Diphosphate + CMP + (R)-4'-Phosphopantothenoyl-L-cysteine
- ModelSEED rxn09177 ((R)-4'-Phosphopantothenate:L-cysteine ligase; (R)-4'-phosphopantothenate:L-cysteine ligase; R04231; phosphopantothenate-cysteine ligase; phosphopantothenoylcysteine synthetase): CTP + L-Cysteine + 4-phosphopantothenate = PPi + CMP + 2 H+ + (R)-4'-Phosphopantothenoyl-L-cysteine
- VMH r0671: L-cysteine + CTP + D-4-Phosphopantothenate => h + Diphosphate + CMP + N-((R)-4-Phosphopantothenoyl)-L-cysteine
